Recon3D: Propanoate metabolism
Organism: Homo sapiens
18 reactions and 50 genes.

1. 2-Hydroxybutyrate:NAD+ Oxidoreductase, EC 1.1.1.27
   NAD+ + 2-Hydroxybutyrate <-> H+ + NADH + 2-Oxobutanoate  (cytosol)
   Genes: LDHAL6B or LDHC or UEVLD or (LDHB and LDHA) or LDHA or LDHAL6A or LDHB or LDHC
   Evidence: PMID 10108, 21765

2. 3-Hydroxypropionate Dehydrogenase, EC 1.1.1.59
   NAD+ + 3-Hydroxypropionate <-> H+ + NADH + 3-Oxopropanoate  (cytosol)
   Evidence: PMID 4507604

3. Acetate Coenzyme A Ligase (AMP-Forming), EC 6.2.1.17
   CoA + ATP + Propionate -> Propanoyl Coenzyme A + AMP + Diphosphate  (mitochondrion)
   Genes: ACSS1 or ACSS3
   Evidence: PMID 11150295
   Note: TDV-mitochondrial version JLR- also acts on propanoate AMF- made reaction to create AMP not ADP and changed EC

4. Propanoyl Coenzyme A:FAD 2, 3-Oxidoreductase, Mitochondrial, EC 1.3.99.3
   Propanoyl Coenzyme A + FAD -> FADH2 + Acryloyl Coenzyme A  (mitochondrion)
   Genes: ACAD10 or ACAD8 or ACADSB or ACADS or ACAD11 or ACADM or ACAD9
   Evidence: PMID 12359132, 12359260, 15560374, 2565344, 3035565, 7698750, 8276399

5. Ec:1.2.7.2
   NAD+ + CoA + 2-Oxobutanoate <-> NADH + CO2 + Propanoyl Coenzyme A  (mitochondrion)
   Genes: BCKDHA and BCKDHB and DLD and DBT
   Evidence: PMID 2649080, 283398, 3718468, 9381974

6. Formation of 2-Methyl-3-Oxo-Valeryl Coa, EC 2.3.1.9
   2 Propanoyl Coenzyme A <-> CoA + 2-Methyl-3-Oxo-Valeryl Coenzyme A  (mitochondrion)
   Genes: ACAT1
   Note: In propionic acidemia, due to block in propionyl-CoA carboxylase reaction, during non-ketotic periods, when propionyl-CoA accumulation still occurs, two molecules of this substrate may condense via the action of a beta-ketothiolase to form 2-methyl-3-oxovaleryl-CoA, resulting ultimately in the excretion of 2-methyl-3-hydroxy-valeric acid and 2-methyl-3-oxovaleric acids in the urine.

7. Formation of 2-Methyl-3-Oxo-Valerate
   H2O + 2-Methyl-3-Oxo-Valeryl Coenzyme A -> H+ + CoA + 2-Methyl-3-Oxo-Valerate  (mitochondrion)
   Note: In propionic acidemia, due to block in propionyl-CoA carboxylase reaction, during non-ketotic periods, when propionyl-CoA accumulation still occurs, two molecules of this substrate may condense via the action of a beta-ketothiolase to form 2-methyl-3-oxovaleryl-CoA, resulting ultimately in the excretion of 2-methyl-3-hydroxy-valeric acid and 2-methyl-3-oxovaleric acids in the urine.

8. Acetyl Coenzyme A Synthase (Propionate), EC 6.2.1.16
   ATP + CoA + Propionate -> AMP + Diphosphate + Propanoyl Coenzyme A  (cytosol)
   Genes: ACSS2 or AACS or ACSS2
   Evidence: PMID 10843999, 12623130

9. 2-Methylcitrate Synthase, EC 2.3.3.5
   H2O + Oxaloacetate + Propanoyl Coenzyme A -> H+ + 2-Methylcitrate + CoA  (cytosol)
   Evidence: PMID 426765, 4507604
   Note: NCD new EC is 2.3.3.5 - NCD

10. Acetoacetate Decarboxylation (Irreversible), Mitochondrial, EC 4.1.1.4
   H+ + Acetoacetate -> CO2 + Acetone  (mitochondrion)
   Note: TDV (Voet & Voet pg 581) Non-enzymatic decarboxylation; spontaneous reaction added "m" suffix - NCD

11. 3-Hydroxypropanoate:NAD+ Oxidoreductase, EC 1.1.1.59
   NAD+ + 3-Hydroxypropionate -> H+ + NADH + 3-Oxopropanoate  (mitochondrion)
   Evidence: PMID 13672942

12. Methylmalonate-Semialdehyde Dehydrogenase (Malonic Semialdehyde), Mitochondrial, EC 1.2.1.27
   NAD+ + CoA + 3-Oxopropanoate -> NADH + CO2 + Acetyl Coenzyme A  (mitochondrion)
   Genes: ALDH6A1
   Evidence: PMID 10947204, 1527093, 6418146
   Note: also EC 1.2.1.18 - NCD

13. Acetate Coenzyme A Ligase (ADP-Forming), EC 6.2.1.13
   ATP + CoA + Propionate -> ADP + Orthophosphate + Propanoyl Coenzyme A  (cytosol)
   Genes: ACSS2 or ACSS2
   Evidence: PMID 10843999
   Note: JLR- also acts on propanoate

14. 2-Methylisocitrate Dehydratase, EC 4.2.1.99
   H2O + (Z)-But-2-Ene-1,2,3-Tricarboxylate <-> (2S,3R)-3-Hydroxybutane-1,2,3-Tricarboxylate  (cytosol)
   Evidence: PMID 7675781, 856801

15. Acetoacetyl Coenzyme A:Acetate Coa-Transferase, EC 6.2.1.16
   ATP + CoA + Acetoacetate -> AMP + Diphosphate + Acetoacetyl Coenzyme A  (cytosol)
   Genes: AACS
   Evidence: PMID 12623130
   Note: also EC 2.8.3.8 NCD

16. Formation of 2-Methyl-3-Hydroxy-Valerate
   H+ + NADH + 2-Methyl-3-Oxo-Valerate <-> NAD+ + 2-Methyl-3-Hydroxy-Valerate  (cytosol)
   Note: In propionic acidemia, due to block in propionyl-CoA carboxylase reaction, during non-ketotic periods, when propionyl-CoA accumulation still occurs, two molecules of this substrate may condense via the action of a beta-ketothiolase to form 2-methyl-3-oxovaleryl-CoA, resulting ultimately in the excretion of 2-methyl-3-hydroxy-valeric acid and 2-methyl-3-oxovaleric acids in the urine.

17. 3-Oxopropionyl Coenzyme A:NAD+ Oxidoreductase, EC 1.14.14.1
   2 H+ + NADPH + Malonyl Coenzyme A <-> H2O + NADP+ + 3-Oxopropionyl Coenzyme A  (mitochondrion)
   KEGG R00744

18. HMR 9804, EC 1.1.1.-
   NADP+ + 3-Hydroxypropanoyl Coenzyme A <-> H+ + NADPH + 3-Oxopropionyl Coenzyme A  (mitochondrion)
   Genes: HSD17B14 or HSD3B7 or DHRS2 or HTATIP2 or HSD17B8 or RDH10 or MDH1B or RDH12 or CBR4 or CTBP1 or RDH13 or BDH2 or HSD11B1L or SDR9C7 or SDR16C5 or HSD11B2 or SDR42E2 or SDR42E1 or WWOX or AKR1C1 or AKR1C8 or ADH5 or AKR1B10 or HSD17B11 or AKR1C4 or HSD17B8 or HSD17B8 or AKR1B15 or HSD17B8 or HSD17B8 or HSD17B8 or RDH14
   KEGG R04919

Genes: LDHAL6B, LDHC, UEVLD, LDHB, LDHA, LDHAL6A, ACSS1, ACSS3, ACSS2, AACS, ALDH6A1, ACAD10, ACAD8, ACADSB, ACADS, ACAD11, ACADM, ACAD9, BCKDHA, BCKDHB, DLD, DBT, ACAT1, HSD17B14, HSD3B7, DHRS2, HTATIP2, HSD17B8, RDH10, MDH1B, RDH12, CBR4, CTBP1, RDH13, BDH2, HSD11B1L, SDR9C7, SDR16C5, HSD11B2, SDR42E2, SDR42E1, WWOX, AKR1C1, AKR1C8, ADH5, AKR1B10, HSD17B11, AKR1C4, AKR1B15, RDH14